Benzoate degradation in an organism that the file does not name
Subsystem of Published model mus_musculus, a genome-scale metabolic model of an organism that the file does not name. It holds 5 reactions.
The model file names no subsystems; reactions are grouped by the subsystem or pathway that their identifiers have in BiGG, VMH, KEGG or MetaCyc, so a group may be only a fragment of its pathway.

1. rxn01190
   NADH + Oxygen + H+ + 3,4-Dihydroxybenzoate -> H2O + CO2 + Benzene-1,2,4-triol  (cytosol)

2. rxn01191
   NADPH + Oxygen + H+ + 3,4-Dihydroxybenzoate -> H2O + CO2 + Benzene-1,2,4-triol  (cytosol)

3. dicarboxylate 3oxoacyl-coa thiolase (c7:0)
   3-Oxopimeloyl-CoA -> Acetyl-CoA + Glutaryl-CoA  (cytosol)

4. Glutaryl-CoA:(acceptor) 2,3-oxidoreductase
   Acceptor + Glutaryl-CoA -> Reduced acceptor + Glutaconyl-1-CoA  (cytosol)

5. dicarboxylate 3oxoacyl-coa thiolase (c7:0)
   CoA_mt + 3-Oxopimeloyl-CoA_mt -> Acetyl-CoA_mt + Glutaryl-CoA_mt  (mitochondria)